Acrolein (part 23 of 29)
Homo sapiens, Comparative Toxicogenomics Database, MeSH D000171

- [SMOX results in increased susceptibility to Acetaldehyde] which results in increased abundance of Acrolein (PMID 23707493)
- [Acrolein co-treated with methacrylaldehyde co-treated with alpha-pinene co-treated with Ozone] results in increased oxidation of SMTN mRNA (PMID 32699268)
- [Air Pollutants results in increased abundance of [Acrolein co-treated with methacrylaldehyde co-treated with alpha-pinene co-treated with Ozone]] which results in increased oxidation of SMTN mRNA (PMID 32699268)
- [Acrolein co-treated with methacrylaldehyde co-treated with alpha-pinene co-treated with Ozone] results in increased oxidation of SMUG1 mRNA (PMID 32699268)
- [Air Pollutants results in increased abundance of [Acrolein co-treated with methacrylaldehyde co-treated with alpha-pinene co-treated with Ozone]] which results in increased oxidation of SMUG1 mRNA (PMID 32699268)
- [Acrolein co-treated with methacrylaldehyde co-treated with alpha-pinene co-treated with Ozone] results in increased expression of SMYD4 mRNA (PMID 32699268)
- [Acrolein co-treated with methacrylaldehyde co-treated with Ozone] results in increased expression of SMYD4 mRNA (PMID 32845096)
- [Air Pollutants results in increased abundance of [Acrolein co-treated with methacrylaldehyde co-treated with alpha-pinene co-treated with Ozone]] which results in increased expression of SMYD4 mRNA (PMID 32699268)
- [Acrolein co-treated with methacrylaldehyde co-treated with alpha-pinene co-treated with Ozone] results in decreased expression of SNAI1 mRNA (PMID 32699268)
- [Air Pollutants results in increased abundance of [Acrolein co-treated with methacrylaldehyde co-treated with alpha-pinene co-treated with Ozone]] which results in decreased expression of SNAI1 mRNA (PMID 32699268)
- [Acrolein co-treated with methacrylaldehyde co-treated with alpha-pinene co-treated with Ozone] affects the expression of SNAP47 mRNA (PMID 32699268)
- [Air Pollutants results in increased abundance of [Acrolein co-treated with methacrylaldehyde co-treated with alpha-pinene co-treated with Ozone]] which affects the expression of SNAP47 mRNA (PMID 32699268)
- [Acrolein co-treated with methacrylaldehyde co-treated with alpha-pinene co-treated with Ozone] results in increased expression of SNHG1 mRNA (PMID 32699268)
- [Air Pollutants results in increased abundance of [Acrolein co-treated with methacrylaldehyde co-treated with alpha-pinene co-treated with Ozone]] which results in increased expression of SNHG1 mRNA (PMID 32699268)
- [Acrolein co-treated with methacrylaldehyde co-treated with alpha-pinene co-treated with Ozone] results in increased expression of SNHG12 mRNA (PMID 32699268)
- [Air Pollutants results in increased abundance of [Acrolein co-treated with methacrylaldehyde co-treated with alpha-pinene co-treated with Ozone]] which results in increased expression of SNHG12 mRNA (PMID 32699268)
- [Acrolein co-treated with methacrylaldehyde co-treated with alpha-pinene co-treated with Ozone] results in decreased expression of SNHG16 mRNA (PMID 32699268)
- [Air Pollutants results in increased abundance of [Acrolein co-treated with methacrylaldehyde co-treated with alpha-pinene co-treated with Ozone]] which results in decreased expression of SNHG16 mRNA (PMID 32699268)
- [Acrolein co-treated with methacrylaldehyde co-treated with alpha-pinene co-treated with Ozone] results in increased oxidation of SNHG29 mRNA (PMID 32699268)
- [Air Pollutants results in increased abundance of [Acrolein co-treated with methacrylaldehyde co-treated with alpha-pinene co-treated with Ozone]] which results in increased oxidation of SNHG29 mRNA (PMID 32699268)
- [Acrolein co-treated with methacrylaldehyde co-treated with alpha-pinene co-treated with Ozone] results in increased expression of SNHG3 mRNA (PMID 32699268)
- [Air Pollutants results in increased abundance of [Acrolein co-treated with methacrylaldehyde co-treated with alpha-pinene co-treated with Ozone]] which results in increased expression of SNHG3 mRNA (PMID 32699268)
- [Acrolein co-treated with methacrylaldehyde co-treated with alpha-pinene co-treated with Ozone] results in increased expression of SNHG8 mRNA (PMID 32699268)
- [Air Pollutants results in increased abundance of [Acrolein co-treated with methacrylaldehyde co-treated with alpha-pinene co-treated with Ozone]] which results in increased expression of SNHG8 mRNA (PMID 32699268)
- [Acrolein co-treated with methacrylaldehyde co-treated with alpha-pinene co-treated with Ozone] results in increased expression of SNORA73A mRNA (PMID 32699268)
- [Air Pollutants results in increased abundance of [Acrolein co-treated with methacrylaldehyde co-treated with alpha-pinene co-treated with Ozone]] which results in increased expression of SNORA73A mRNA (PMID 32699268)
- [Acrolein co-treated with methacrylaldehyde co-treated with alpha-pinene co-treated with Ozone] results in increased expression of SNORA73B mRNA (PMID 32699268)
- [Air Pollutants results in increased abundance of [Acrolein co-treated with methacrylaldehyde co-treated with alpha-pinene co-treated with Ozone]] which results in increased expression of SNORA73B mRNA (PMID 32699268)
- [Acrolein co-treated with methacrylaldehyde co-treated with Ozone] results in increased oxidation of SNRPA mRNA (PMID 32845096)
- [Acrolein co-treated with methacrylaldehyde co-treated with alpha-pinene co-treated with Ozone] results in increased oxidation of SNRPC mRNA (PMID 32699268)
- [Air Pollutants results in increased abundance of [Acrolein co-treated with methacrylaldehyde co-treated with alpha-pinene co-treated with Ozone]] which results in increased oxidation of SNRPC mRNA (PMID 32699268)
- [Acrolein co-treated with methacrylaldehyde co-treated with alpha-pinene co-treated with Ozone] results in increased expression of SNRPD2 mRNA (PMID 32699268)
- [Air Pollutants results in increased abundance of [Acrolein co-treated with methacrylaldehyde co-treated with alpha-pinene co-treated with Ozone]] which results in increased expression of SNRPD2 mRNA (PMID 32699268)
- [Acrolein co-treated with methacrylaldehyde co-treated with alpha-pinene co-treated with Ozone] results in increased expression of SNU13 mRNA (PMID 32699268)
- [Air Pollutants results in increased abundance of [Acrolein co-treated with methacrylaldehyde co-treated with alpha-pinene co-treated with Ozone]] which results in increased expression of SNU13 mRNA (PMID 32699268)
- [Acrolein co-treated with methacrylaldehyde co-treated with alpha-pinene co-treated with Ozone] results in increased expression of SNX18 mRNA (PMID 32699268)
- [Air Pollutants results in increased abundance of [Acrolein co-treated with methacrylaldehyde co-treated with alpha-pinene co-treated with Ozone]] which results in increased expression of SNX18 mRNA (PMID 32699268)
- [Acrolein co-treated with methacrylaldehyde co-treated with alpha-pinene co-treated with Ozone] results in decreased expression of SNX3 mRNA (PMID 32699268)
- [Air Pollutants results in increased abundance of [Acrolein co-treated with methacrylaldehyde co-treated with alpha-pinene co-treated with Ozone]] which results in decreased expression of SNX3 mRNA (PMID 32699268)
- [Acrolein co-treated with methacrylaldehyde co-treated with alpha-pinene co-treated with Ozone] results in increased oxidation of SNX4 mRNA (PMID 32699268)
- [Air Pollutants results in increased abundance of [Acrolein co-treated with methacrylaldehyde co-treated with alpha-pinene co-treated with Ozone]] which results in increased oxidation of SNX4 mRNA (PMID 32699268)
- [Acrolein co-treated with methacrylaldehyde co-treated with alpha-pinene co-treated with Ozone] results in increased expression of SNX5 mRNA (PMID 32699268)
- [Acrolein co-treated with methacrylaldehyde co-treated with Ozone] results in increased expression of SNX5 mRNA (PMID 32845096)
- [Air Pollutants results in increased abundance of [Acrolein co-treated with methacrylaldehyde co-treated with alpha-pinene co-treated with Ozone]] which results in increased expression of SNX5 mRNA (PMID 32699268)
- [Acrolein co-treated with methacrylaldehyde co-treated with alpha-pinene co-treated with Ozone] results in increased expression of SNX8 mRNA (PMID 32699268)
- [Air Pollutants results in increased abundance of [Acrolein co-treated with methacrylaldehyde co-treated with alpha-pinene co-treated with Ozone]] which results in increased expression of SNX8 mRNA (PMID 32699268)
- [Acrolein co-treated with methacrylaldehyde co-treated with alpha-pinene co-treated with Ozone] results in increased oxidation of SOAT1 mRNA (PMID 32699268)
- [Air Pollutants results in increased abundance of [Acrolein co-treated with methacrylaldehyde co-treated with alpha-pinene co-treated with Ozone]] which results in increased oxidation of SOAT1 mRNA (PMID 32699268)
- [Acrolein co-treated with methacrylaldehyde co-treated with alpha-pinene co-treated with Ozone] results in increased oxidation of SOCS4 mRNA (PMID 32699268)
- [Air Pollutants results in increased abundance of [Acrolein co-treated with methacrylaldehyde co-treated with alpha-pinene co-treated with Ozone]] which results in increased oxidation of SOCS4 mRNA (PMID 32699268)
- [Acrolein co-treated with methacrylaldehyde co-treated with alpha-pinene co-treated with Ozone] results in increased oxidation of SOCS6 mRNA (PMID 32699268)
- [Air Pollutants results in increased abundance of [Acrolein co-treated with methacrylaldehyde co-treated with alpha-pinene co-treated with Ozone]] which results in increased oxidation of SOCS6 mRNA (PMID 32699268)
- [Acrolein co-treated with methacrylaldehyde co-treated with alpha-pinene co-treated with Ozone] results in decreased expression of SOD2 mRNA (PMID 32699268)
- [Acrolein co-treated with methacrylaldehyde co-treated with Ozone] results in decreased expression of SOD2 mRNA (PMID 32845096)
- [Air Pollutants results in increased abundance of [Acrolein co-treated with methacrylaldehyde co-treated with alpha-pinene co-treated with Ozone]] which results in decreased expression of SOD2 mRNA (PMID 32699268)
- coenzyme Q10 inhibits the reaction [Acrolein results in increased expression of SOD2 protein] (PMID 24008411)
- Resveratrol inhibits the reaction [Acrolein results in increased expression of SOD2 protein] (PMID 24008411)
- [Acrolein co-treated with methacrylaldehyde co-treated with alpha-pinene co-treated with Ozone] results in increased expression of SORBS2 mRNA (PMID 32699268)
- [Air Pollutants results in increased abundance of [Acrolein co-treated with methacrylaldehyde co-treated with alpha-pinene co-treated with Ozone]] which results in increased expression of SORBS2 mRNA (PMID 32699268)
- [Acrolein co-treated with methacrylaldehyde co-treated with alpha-pinene co-treated with Ozone] results in decreased expression of SOWAHC mRNA (PMID 32699268)
- [Air Pollutants results in increased abundance of [Acrolein co-treated with methacrylaldehyde co-treated with alpha-pinene co-treated with Ozone]] which results in decreased expression of SOWAHC mRNA (PMID 32699268)
- [Acrolein co-treated with methacrylaldehyde co-treated with alpha-pinene co-treated with Ozone] results in increased oxidation of SPAG9 mRNA (PMID 32699268)
- [Acrolein co-treated with methacrylaldehyde co-treated with Ozone] results in increased oxidation of SPAG9 mRNA (PMID 32845096)
- [Air Pollutants results in increased abundance of [Acrolein co-treated with methacrylaldehyde co-treated with alpha-pinene co-treated with Ozone]] which results in increased oxidation of SPAG9 mRNA (PMID 32699268)
- [Acrolein co-treated with methacrylaldehyde co-treated with alpha-pinene co-treated with Ozone] results in increased oxidation of SPATA20 mRNA (PMID 32699268)
- [Air Pollutants results in increased abundance of [Acrolein co-treated with methacrylaldehyde co-treated with alpha-pinene co-treated with Ozone]] which results in increased oxidation of SPATA20 mRNA (PMID 32699268)
- [Acrolein co-treated with methacrylaldehyde co-treated with Ozone] results in increased oxidation of SPATA5L1 mRNA (PMID 32845096)
- [Acrolein co-treated with methacrylaldehyde co-treated with alpha-pinene co-treated with Ozone] results in increased expression of SPDYE2 mRNA (PMID 32699268)
- [Air Pollutants results in increased abundance of [Acrolein co-treated with methacrylaldehyde co-treated with alpha-pinene co-treated with Ozone]] which results in increased expression of SPDYE2 mRNA (PMID 32699268)
- [Acrolein co-treated with methacrylaldehyde co-treated with alpha-pinene co-treated with Ozone] results in decreased expression of SPG11 mRNA (PMID 32699268)
- [Air Pollutants results in increased abundance of [Acrolein co-treated with methacrylaldehyde co-treated with alpha-pinene co-treated with Ozone]] which results in decreased expression of SPG11 mRNA (PMID 32699268)
- [Acrolein co-treated with methacrylaldehyde co-treated with alpha-pinene co-treated with Ozone] affects the expression of and affects the oxidation of SPG7 mRNA (PMID 32699268)
- [Air Pollutants results in increased abundance of [Acrolein co-treated with methacrylaldehyde co-treated with alpha-pinene co-treated with Ozone]] which affects the expression of and affects the oxidation of SPG7 mRNA (PMID 32699268)
- [Acrolein co-treated with methacrylaldehyde co-treated with alpha-pinene co-treated with Ozone] results in increased oxidation of SPIDR mRNA (PMID 32699268)
- [Air Pollutants results in increased abundance of [Acrolein co-treated with methacrylaldehyde co-treated with alpha-pinene co-treated with Ozone]] which results in increased oxidation of SPIDR mRNA (PMID 32699268)
- [Acrolein co-treated with methacrylaldehyde co-treated with alpha-pinene co-treated with Ozone] results in increased oxidation of SPIN1 mRNA (PMID 32699268)
- [Air Pollutants results in increased abundance of [Acrolein co-treated with methacrylaldehyde co-treated with alpha-pinene co-treated with Ozone]] which results in increased oxidation of SPIN1 mRNA (PMID 32699268)
- [Acrolein co-treated with methacrylaldehyde co-treated with alpha-pinene co-treated with Ozone] results in increased oxidation of SPOP mRNA (PMID 32699268)
- [Air Pollutants results in increased abundance of [Acrolein co-treated with methacrylaldehyde co-treated with alpha-pinene co-treated with Ozone]] which results in increased oxidation of SPOP mRNA (PMID 32699268)
- [Acrolein co-treated with methacrylaldehyde co-treated with alpha-pinene co-treated with Ozone] results in decreased expression of SPRY4 mRNA (PMID 32699268)
- [Air Pollutants results in increased abundance of [Acrolein co-treated with methacrylaldehyde co-treated with alpha-pinene co-treated with Ozone]] which results in decreased expression of SPRY4 mRNA (PMID 32699268)
- [Acrolein co-treated with methacrylaldehyde co-treated with alpha-pinene co-treated with Ozone] results in increased oxidation of SPRYD3 mRNA (PMID 32699268)
- [Air Pollutants results in increased abundance of [Acrolein co-treated with methacrylaldehyde co-treated with alpha-pinene co-treated with Ozone]] which results in increased oxidation of SPRYD3 mRNA (PMID 32699268)
- [Acrolein co-treated with methacrylaldehyde co-treated with alpha-pinene co-treated with Ozone] results in increased oxidation of SPSB3 mRNA (PMID 32699268)
- [Air Pollutants results in increased abundance of [Acrolein co-treated with methacrylaldehyde co-treated with alpha-pinene co-treated with Ozone]] which results in increased oxidation of SPSB3 mRNA (PMID 32699268)
- [Acrolein co-treated with methacrylaldehyde co-treated with alpha-pinene co-treated with Ozone] results in increased oxidation of SPTAN1 mRNA (PMID 32699268)
- [Air Pollutants results in increased abundance of [Acrolein co-treated with methacrylaldehyde co-treated with alpha-pinene co-treated with Ozone]] which results in increased oxidation of SPTAN1 mRNA (PMID 32699268)
- [Acrolein co-treated with methacrylaldehyde co-treated with alpha-pinene co-treated with Ozone] results in decreased expression of SPTBN1 mRNA (PMID 32699268)
- [Air Pollutants results in increased abundance of [Acrolein co-treated with methacrylaldehyde co-treated with alpha-pinene co-treated with Ozone]] which results in decreased expression of SPTBN1 mRNA (PMID 32699268)
- [Acrolein co-treated with methacrylaldehyde co-treated with alpha-pinene co-treated with Ozone] results in increased expression of SPX mRNA (PMID 32699268)
- [Air Pollutants results in increased abundance of [Acrolein co-treated with methacrylaldehyde co-treated with alpha-pinene co-treated with Ozone]] which results in increased expression of SPX mRNA (PMID 32699268)
- Acetylcysteine inhibits the reaction [Acrolein results in decreased expression of SQSTM1 protein] (PMID 30205151)
- [Acrolein co-treated with methacrylaldehyde co-treated with alpha-pinene co-treated with Ozone] results in increased expression of SQSTM1 mRNA (PMID 32699268)
- [Air Pollutants results in increased abundance of [Acrolein co-treated with methacrylaldehyde co-treated with alpha-pinene co-treated with Ozone]] which results in increased expression of SQSTM1 mRNA (PMID 32699268)
- [Acrolein co-treated with methacrylaldehyde co-treated with alpha-pinene co-treated with Ozone] results in increased oxidation of SRA1 mRNA (PMID 32699268)
- [Air Pollutants results in increased abundance of [Acrolein co-treated with methacrylaldehyde co-treated with alpha-pinene co-treated with Ozone]] which results in increased oxidation of SRA1 mRNA (PMID 32699268)
- [Acrolein co-treated with methacrylaldehyde co-treated with alpha-pinene co-treated with Ozone] results in increased oxidation of SRC mRNA (PMID 32699268)
- [Acrolein co-treated with methacrylaldehyde co-treated with Ozone] results in increased expression of SRC mRNA (PMID 32845096)
- [Air Pollutants results in increased abundance of [Acrolein co-treated with methacrylaldehyde co-treated with alpha-pinene co-treated with Ozone]] which results in increased oxidation of SRC mRNA (PMID 32699268)
- [Acrolein co-treated with methacrylaldehyde co-treated with alpha-pinene co-treated with Ozone] results in decreased expression of SRCAP mRNA (PMID 32699268)
- [Air Pollutants results in increased abundance of [Acrolein co-treated with methacrylaldehyde co-treated with alpha-pinene co-treated with Ozone]] which results in decreased expression of SRCAP mRNA (PMID 32699268)
- [Acrolein co-treated with methacrylaldehyde co-treated with alpha-pinene co-treated with Ozone] results in increased expression of SREBF1 mRNA (PMID 32699268)
- [Acrolein co-treated with methacrylaldehyde co-treated with Ozone] results in increased expression of SREBF1 mRNA (PMID 32845096)
- [Air Pollutants results in increased abundance of [Acrolein co-treated with methacrylaldehyde co-treated with alpha-pinene co-treated with Ozone]] which results in increased expression of SREBF1 mRNA (PMID 32699268)
- [Acrolein co-treated with methacrylaldehyde co-treated with alpha-pinene co-treated with Ozone] results in increased expression of SREBF2 mRNA (PMID 32699268)
- [Air Pollutants results in increased abundance of [Acrolein co-treated with methacrylaldehyde co-treated with alpha-pinene co-treated with Ozone]] which results in increased expression of SREBF2 mRNA (PMID 32699268)
- [Acrolein co-treated with methacrylaldehyde co-treated with alpha-pinene co-treated with Ozone] results in decreased expression of and results in increased oxidation of SREK1 mRNA (PMID 32699268)
- [Acrolein co-treated with methacrylaldehyde co-treated with Ozone] results in increased oxidation of SREK1 mRNA (PMID 32845096)
- [Air Pollutants results in increased abundance of [Acrolein co-treated with methacrylaldehyde co-treated with alpha-pinene co-treated with Ozone]] which results in decreased expression of and results in increased oxidation of SREK1 mRNA (PMID 32699268)
- [Acrolein co-treated with methacrylaldehyde co-treated with alpha-pinene co-treated with Ozone] results in decreased expression of SRGAP2 mRNA (PMID 32699268)
- [Air Pollutants results in increased abundance of [Acrolein co-treated with methacrylaldehyde co-treated with alpha-pinene co-treated with Ozone]] which results in decreased expression of SRGAP2 mRNA (PMID 32699268)
- [Acrolein co-treated with methacrylaldehyde co-treated with alpha-pinene co-treated with Ozone] results in decreased expression of SRGAP2C mRNA (PMID 32699268)
- [Air Pollutants results in increased abundance of [Acrolein co-treated with methacrylaldehyde co-treated with alpha-pinene co-treated with Ozone]] which results in decreased expression of SRGAP2C mRNA (PMID 32699268)
- [Acrolein co-treated with methacrylaldehyde co-treated with alpha-pinene co-treated with Ozone] results in increased oxidation of SRP72 mRNA (PMID 32699268)
- [Air Pollutants results in increased abundance of [Acrolein co-treated with methacrylaldehyde co-treated with alpha-pinene co-treated with Ozone]] which results in increased oxidation of SRP72 mRNA (PMID 32699268)
- [Acrolein co-treated with methacrylaldehyde co-treated with alpha-pinene co-treated with Ozone] results in decreased expression of and results in increased oxidation of SRPK1 mRNA (PMID 32699268)
- [Air Pollutants results in increased abundance of [Acrolein co-treated with methacrylaldehyde co-treated with alpha-pinene co-treated with Ozone]] which results in decreased expression of and results in increased oxidation of SRPK1 mRNA (PMID 32699268)
- [Acrolein co-treated with methacrylaldehyde co-treated with Ozone] results in increased expression of SRPRA mRNA (PMID 32845096)
- [Acrolein co-treated with methacrylaldehyde co-treated with alpha-pinene co-treated with Ozone] results in decreased expression of and results in increased oxidation of SRRM1 mRNA (PMID 32699268)
- [Air Pollutants results in increased abundance of [Acrolein co-treated with methacrylaldehyde co-treated with alpha-pinene co-treated with Ozone]] which results in decreased expression of and results in increased oxidation of SRRM1 mRNA (PMID 32699268)
- [Acrolein co-treated with methacrylaldehyde co-treated with alpha-pinene co-treated with Ozone] results in increased oxidation of SRSF1 mRNA (PMID 32699268)
- [Air Pollutants results in increased abundance of [Acrolein co-treated with methacrylaldehyde co-treated with alpha-pinene co-treated with Ozone]] which results in increased oxidation of SRSF1 mRNA (PMID 32699268)
- [Acrolein co-treated with methacrylaldehyde co-treated with alpha-pinene co-treated with Ozone] results in increased expression of SRSF10 mRNA (PMID 32699268)
- [Air Pollutants results in increased abundance of [Acrolein co-treated with methacrylaldehyde co-treated with alpha-pinene co-treated with Ozone]] which results in increased expression of SRSF10 mRNA (PMID 32699268)
- [Acrolein co-treated with methacrylaldehyde co-treated with alpha-pinene co-treated with Ozone] results in increased expression of SRSF2 mRNA (PMID 32699268)
- [Air Pollutants results in increased abundance of [Acrolein co-treated with methacrylaldehyde co-treated with alpha-pinene co-treated with Ozone]] which results in increased expression of SRSF2 mRNA (PMID 32699268)
- [Acrolein co-treated with methacrylaldehyde co-treated with alpha-pinene co-treated with Ozone] affects the expression of SRSF5 mRNA (PMID 32699268)
- [Air Pollutants results in increased abundance of [Acrolein co-treated with methacrylaldehyde co-treated with alpha-pinene co-treated with Ozone]] which affects the expression of SRSF5 mRNA (PMID 32699268)
- [Acrolein co-treated with methacrylaldehyde co-treated with alpha-pinene co-treated with Ozone] results in decreased expression of SSR1 mRNA (PMID 32699268)
- [Air Pollutants results in increased abundance of [Acrolein co-treated with methacrylaldehyde co-treated with alpha-pinene co-treated with Ozone]] which results in decreased expression of SSR1 mRNA (PMID 32699268)
- [Acrolein co-treated with methacrylaldehyde co-treated with alpha-pinene co-treated with Ozone] results in increased oxidation of SSR2 mRNA (PMID 32699268)
- [Air Pollutants results in increased abundance of [Acrolein co-treated with methacrylaldehyde co-treated with alpha-pinene co-treated with Ozone]] which results in increased oxidation of SSR2 mRNA (PMID 32699268)
- [Acrolein co-treated with methacrylaldehyde co-treated with alpha-pinene co-treated with Ozone] results in increased oxidation of ST13 mRNA (PMID 32699268)
- [Air Pollutants results in increased abundance of [Acrolein co-treated with methacrylaldehyde co-treated with alpha-pinene co-treated with Ozone]] which results in increased oxidation of ST13 mRNA (PMID 32699268)
- [Acrolein co-treated with methacrylaldehyde co-treated with alpha-pinene co-treated with Ozone] results in increased expression of ST3GAL3 mRNA (PMID 32699268)
- [Air Pollutants results in increased abundance of [Acrolein co-treated with methacrylaldehyde co-treated with alpha-pinene co-treated with Ozone]] which results in increased expression of ST3GAL3 mRNA (PMID 32699268)
- [Acrolein co-treated with methacrylaldehyde co-treated with alpha-pinene co-treated with Ozone] results in decreased expression of ST3GAL5 mRNA (PMID 32699268)
- [Air Pollutants results in increased abundance of [Acrolein co-treated with methacrylaldehyde co-treated with alpha-pinene co-treated with Ozone]] which results in decreased expression of ST3GAL5 mRNA (PMID 32699268)
- [Acrolein co-treated with methacrylaldehyde co-treated with alpha-pinene co-treated with Ozone] results in increased expression of ST6GALNAC1 mRNA (PMID 32699268)
- [Air Pollutants results in increased abundance of [Acrolein co-treated with methacrylaldehyde co-treated with alpha-pinene co-treated with Ozone]] which results in increased expression of ST6GALNAC1 mRNA (PMID 32699268)
- [Acrolein co-treated with methacrylaldehyde co-treated with alpha-pinene co-treated with Ozone] results in increased expression of ST7 mRNA (PMID 32699268)
- [Air Pollutants results in increased abundance of [Acrolein co-treated with methacrylaldehyde co-treated with alpha-pinene co-treated with Ozone]] which results in increased expression of ST7 mRNA (PMID 32699268)
- [Acrolein co-treated with methacrylaldehyde co-treated with alpha-pinene co-treated with Ozone] results in increased expression of ST7L mRNA (PMID 32699268)
- [Air Pollutants results in increased abundance of [Acrolein co-treated with methacrylaldehyde co-treated with alpha-pinene co-treated with Ozone]] which results in increased expression of ST7L mRNA (PMID 32699268)
- [Acrolein co-treated with methacrylaldehyde co-treated with alpha-pinene co-treated with Ozone] results in decreased expression of and results in increased oxidation of STAG2 mRNA (PMID 32699268)
- [Acrolein co-treated with methacrylaldehyde co-treated with Ozone] results in decreased expression of and results in increased oxidation of STAG2 mRNA (PMID 32845096)
- [Air Pollutants results in increased abundance of [Acrolein co-treated with methacrylaldehyde co-treated with alpha-pinene co-treated with Ozone]] which results in decreased expression of and results in increased oxidation of STAG2 mRNA (PMID 32699268)
- [Acrolein co-treated with methacrylaldehyde co-treated with Ozone] results in increased oxidation of STAMBP mRNA (PMID 32845096)
- [Acrolein co-treated with methacrylaldehyde co-treated with alpha-pinene co-treated with Ozone] results in decreased expression of STAT1 mRNA (PMID 32699268)
- [Air Pollutants results in increased abundance of [Acrolein co-treated with methacrylaldehyde co-treated with alpha-pinene co-treated with Ozone]] which results in decreased expression of STAT1 mRNA (PMID 32699268)
- [Acrolein co-treated with methacrylaldehyde co-treated with alpha-pinene co-treated with Ozone] results in increased oxidation of STAT6 mRNA (PMID 32699268)
- [Air Pollutants results in increased abundance of [Acrolein co-treated with methacrylaldehyde co-treated with alpha-pinene co-treated with Ozone]] which results in increased oxidation of STAT6 mRNA (PMID 32699268)
- [Acrolein co-treated with methacrylaldehyde co-treated with alpha-pinene co-treated with Ozone] results in decreased expression of STAU2 mRNA (PMID 32699268)
- [Acrolein co-treated with methacrylaldehyde co-treated with Ozone] results in decreased expression of STAU2 mRNA (PMID 32845096)
- [Air Pollutants results in increased abundance of [Acrolein co-treated with methacrylaldehyde co-treated with alpha-pinene co-treated with Ozone]] which results in decreased expression of STAU2 mRNA (PMID 32699268)
- [Acrolein co-treated with methacrylaldehyde co-treated with alpha-pinene co-treated with Ozone] results in increased oxidation of STIM1 mRNA (PMID 32699268)
- [Acrolein co-treated with methacrylaldehyde co-treated with Ozone] results in increased oxidation of STIM1 mRNA (PMID 32845096)
- [Air Pollutants results in increased abundance of [Acrolein co-treated with methacrylaldehyde co-treated with alpha-pinene co-treated with Ozone]] which results in increased oxidation of STIM1 mRNA (PMID 32699268)
- [Acrolein co-treated with methacrylaldehyde co-treated with alpha-pinene co-treated with Ozone] results in increased oxidation of STK11IP mRNA (PMID 32699268)
- [Air Pollutants results in increased abundance of [Acrolein co-treated with methacrylaldehyde co-treated with alpha-pinene co-treated with Ozone]] which results in increased oxidation of STK11IP mRNA (PMID 32699268)
